MNXR147361: nucleoside-triphosphate diphosphohydrolase

Reaction: diphosphate (MNXM11) + Nucleotide (MNXM735417) = NTP (MNXM729018) + H2O (WATER)
Not balanced or not checked.
EC numbers: 3.6.1.19 (Transferred entry: 3.6.1.9)

The same reaction in each source database:
- ModelSEED rxn06015 (nucleoside-triphosphate diphosphohydrolase; Nucleoside-triphosphate pyrophosphohydrolase; R01532): H2O + NTP = PPi + Nucleotide
